MNXR197025: reaction in the MetaNetX namespace

Reaction: 2-hydroxy-3-carboxy-6-methoxy-hexa-2,4-dienoate + H(+) = 2-hydroxy-6-methoxy-hexa-2,4-dienoate + CO2
Mass and charge balanced.
EC numbers: 4.1.1.M8

The same reaction in each source database:
- MetaCyc RXN-18113: 2-hydroxy-3-carboxy-6-methoxy-hexa-2,4-dienoate + H+ => 2-hydroxy-6-methoxy-hexa-2,4-dienoate + CO2
